The Prymnesin Pore-forming Molecule (PPM) Family (TC 1.D.289)
============================================================

Transporter Classification Database family. Class 1: Channels/Pores; subclass 1.D: Non-Ribosomally Synthesized Channels.

The Prymnesin Pore-forming Molecule (PPM) Family Prymnesins, produced by the haptophyte Prymnesium parvum, are considered responsible for fish kills when this species blooms. Membrane disruptive properties have been ascribed to A-type prymnesins. Currently it is suggested that pore-formation is the underlying cause of cell disruption. The hypothesis that A-, B-, and C-type prymnesins interact with sterols to create pores has been tested (Prause et al. 2024). The hemolytic potency of the prymnesin types reflected their cytotoxic potential, with approximate concentrations reaching 50% hemolysis (HC50) of 4 nM (A-type), 54 nM (C-type), and 600 nM (B-type). Interactions with cholesterol appears to play a partial role in the cytotoxic mechanism of pore-formation. It is suggested that prymnesins initially interact with cholesterol and stabilize pores through a subsequent, still unknown mechanism (Prause et al. 2024).